Dcaf7: innate immunity interactions
Curated in InnateDB. Organism: Mus musculus.

Complex of 291 interactors (physical association; G3bp1 rna, Mug1 rna, Sepsecs rna, Kif24 rna, Rtn3 rna, Tmem210 rna, Bpifb5 rna, Bcas1 rna, Mamld1 rna, 4933411K16Rik rna, Mfge8 rna, Tead3 rna, Cope rna, P4htm rna, Dnttip1 rna, Rab11fip2 rna, Dnajc10 rna, Src rna, Fbxo28 rna, Fstl4 rna, Mrpl15 rna, Zc3h10 rna, Mob3b rna, Mt4 rna, Bdkrb1 rna, Hmox1 rna, 6030452D12Rik rna, Ubr3 rna, Ikbke rna, Ctnna1 rna, Dcaf7 rna, Kndc1 rna, Camk1g rna, Dcaf5 rna, Hira rna, Ranbp2 rna, Kpnb1 rna, Mink1 rna, BC025446 rna, 1700019G17Rik rna, Ddx17 rna, Taar9 rna, Pgf rna, Mapk8ip2 rna, Rps2 rna, Slc25a4 rna, Chid1 rna, Slc25a1 rna, Pycrl rna, Tmprss3 rna, Gm6460 rna, Draxin rna, Tnxb rna, Fus rna, Rangap1 rna, Stk17b rna, Gtpbp6 rna, Fgfr4 rna, Miox rna, 2310061C15Rik rna, Tnrc6c rna, Nlrc5 rna, Epn1 rna, Dlst rna, Neu1 rna, Asb13 rna, Rere rna, Luc7l2 rna, Srsf1 rna, Ccnc rna, Ebf4 rna, Chd4 rna, Mknk2 rna, Hadh rna, Scarf2 rna, 2310036O22Rik rna, Acsf2 rna, Cxcr4 rna, Ddi2 rna, Mtch2 rna, Zfp692 rna, Ifngr2 rna, March6 rna, Rundc3a rna, Snhg3 rna, Kpna2 rna, Sox15 rna, BC005537 rna, Hdac10 rna, Pcsk7 rna, Npm3 rna, Pfkl rna, Gabarap rna, Serpina10 rna, Ddx51 rna, Sdk2 rna, Csnk1g2 rna, Pi4ka rna, Rnf115 rna, Sumo3 rna, Gnpat rna, Masp2 rna, Tbrg4 rna, Vamp2 rna, Sdf2l1 rna, Alg9 rna, Cth rna, Parvg rna, Tssk5 rna, Sh3rf1 rna, Zranb2 rna, Sec24c rna, Recql5 rna, Psmd6 rna, Parl rna, Rsl24d1 rna, Rnf5 rna, Mdn1 rna, Rab4b rna, Rexo1 rna, Thumpd3 rna, Atp13a2 rna, Pou2af1 rna, Timm23 rna, Chd3 rna, Tmbim6 rna, Ifrd2 rna, Srsf5 rna, Gnas rna, Smg5 rna, Hnrnpab rna, Mal rna, Pex19 rna, Srpr rna, Rnf4 rna, Olfr1163 rna, Traf2 rna, Bap1 rna, Aspa rna, Shisa5 rna, Acaca rna, Ddx50 rna, Olfr684 rna, Rbx1 rna, Coq6 rna, Dtnb rna, Eif4g1 rna, Morc2a rna, Opn5 rna, Anapc2 rna, Lrrc33 rna, Rabggtb rna, Pdia6 rna, Tcf3 rna, Glt8d1 rna, Wdr61 rna, Inhbb rna, Adnp2 rna, Ilf3 rna, Ubp1 rna, Ranbp3 rna, R3hdm1 rna, Mcm7 rna, Xrn2 rna, Hiat1 rna, Mcm4 rna, Pa2g4 rna, P2rx4 rna, Dand5 rna, Slc29a1 rna, Elovl1 rna, Ccna2 rna, Rbm38 rna, Dtymk rna, Appbp2 rna, ORF61 rna, Mef2d rna, Mkrn1 rna, Tkt rna, Ddx49 rna, Dgkz rna, Amy1 rna, Nat10 rna, Ankzf1 rna, Cabin1 rna, Ptp4a2 rna, Lactb2 rna, Pml rna, Imp3 rna, Polr2d rna, Bst2 rna, Emd rna, 2010204K13Rik rna, D4Wsu53e rna, Lrrc71 rna, Rcl1 rna, Arhgap23 rna, Ahcy rna, Bhlhe40 rna, Cyb5r1 rna, Bag3 rna, Ivns1abp rna, Lphn1 rna, Ak2 rna, Spcs3 rna, Tug1 rna, Nedd8 rna, B4galt1 rna, Pitpnm2 rna, 2410001C21Rik rna, Actc1 rna, Rasal1 rna, Rnf123 rna, TDPOZ1 rna, 1300001I01Rik rna, Xrcc6bp1 rna, Rer1 rna, Cyb5b rna, Pcnp rna, Stmn1 rna, Nup62 rna, Gna11 rna, Ncapd2 rna, Dpp7 rna, Vipas39 rna, Arfgap1 rna, Cd72 rna, Mll2 rna, Klhdc2 rna, Mll3 rna, Rmnd1 rna, 2810008D09Rik rna, Wdr77 rna, Slc35c2 rna, Tlk2 rna, Pdcd6 rna, Irf3 rna, Rgl2 rna, Rrnad1 rna, Clk1 rna, BC005624 rna, Zcchc17 rna, Fermt3 rna, Dync1li1 rna, Ing4 rna, Ace rna, Mettl22 rna, Tef rna, Dnaja3 rna, Pafah1b3 rna, Pdcd11 rna, Atp2a1 rna, Sall1 rna, Ctsa rna, Atg4d rna, Rbm6 rna, Slc25a12 rna, Psmb7 rna, Dctn2 rna, Ino80 rna, Chtop rna, Fbxl3 rna, Bmi1 rna, Csnk1d rna, Arl1 rna, Clcn4-2 rna, Tuba3a rna, Oxct1 rna, Trim25 rna, Tbc1d23 rna, Pnp rna, Mbtd1 rna, Trim11 rna, Akt3 rna, Kif1c rna, Prpsap1 rna, Smap2 rna, Larp1 rna, Olfr456 rna, Supt4h1 rna, Spata2 rna, Uhrf1bp1l rna, Sae1 rna). rna immunoprecipitation, B cell, spleen, PMID 23553835